MTC4 (SGD:S000000459)
GO-CAM causal activity model. Organism: Saccharomyces cerevisiae S288C.

Annotated activities:
- MTC4 has no recorded molecular function [no data found: GO_REF:0000015]
- MTC4 has no recorded biological process [no data found: GO_REF:0000015]
Other statements:
- MTC4 (located in cytoplasm) [high throughput direct assay: PMID 14562095]
- MTC4 (located in lipid droplet (existence overlaps cellular response to glucose stimulus)) [direct assay: PMID 27663510]
- MTC4 (located in peroxisome (existence overlaps cellular response to oleic acid)) [direct assay: PMID 27663510]